HARS2 (Homo sapiens): relations recorded in PathBank
Pathway Commons derived these pairs by rule from the database's reactions. Any PMIDs belong to those reactions, and may not test the pair.

HARS2 catalyses a step that precedes the step catalysed by ADSL; AK1; AMPD1; APRT; ASNS; DARS1; ENPP1; EPRS1; NARS1; PRPS1L1; SEPHS2.